EC 3.4.24.31: mycolysin (BRENDA)
Reaction: Preferential cleavage of bonds with hydrophobic residues in P1'
Class: Hydrolases > Acting on peptide bonds (peptidases) > Metalloendopeptidases
Synonyms: EC 3.4.24.4, Pronase component, Actinase E, Streptomyces griseus neutral proteinase, SGNPI, Neutral metalloproteinase, NPR, Pronase

Protein:
- Streptomyces griseus, Streptomyces naraensis, Streptomyces cacaoi [Morihara 1968, Blumberg 1983, Hiramatsu 1972, Ishii 2004]
- YM15; Streptomyces cacaoi, Streptomyces cacaoi YM15 [Chang 1990]

Substrates and products:
- specificity overview: synthetic peptides; Streptomyces griseus [Morihara 1968]
- azocasein + H2O -> ?; Streptomyces cacaoi [Ishii 2004]
- casein + H2O -> ?; Streptomyces naraensis, Streptomyces cacaoi [Hiramatsu 1972, Ishii 2004]
- furylacryloyl-Gly-Leu-NH2 + H2O -> ?; Streptomyces griseus [Blumberg 1983]
- Oxidized insulin B-chain + H2O -> ? (cleavage at: Phe1-Val2, His5-Leu6, His10-Leu11, Ala14-Leu15, Tyr16-Leu17, Leu17-Val18, Gly23-Phe24, Phe24-Phe25, Phe25-Tyr26); Streptomyces griseus [Morihara 1968]

Metals and ions:
- Zinc (contains 1 gatom of zinc per mol of enzyme); Streptomyces naraensis [Hiramatsu 1972]

Inhibitors (-):
- not inhibited by PMSF and iodoacetamide; Streptomyces cacaoi [Ishii 2004]
- 2-mercaptoacetyl-L-Leu-D-Phe (weak); Streptomyces griseus [Blumberg 1983]
- 2-mercaptoacetyl-L-Leu-L-Phe; Streptomyces griseus [Blumberg 1983]
- 2-mercaptoacetyl-L-Phe-L-Leu (much more sensitive to inhibition than thermolysin); Streptomyces griseus [Blumberg 1983]
- EDTA; Streptomyces griseus, Streptomyces cacaoi [Morihara 1968, Chang 1990]
- EDTA (10 mM inactivates activity almost completely, addition of 1 mM Zn2+, Co2+ or Mn2+ can restore depressed activity to 100, 142 and 115% respectively); Streptomyces cacaoi [Ishii 2004]

Localisation:
- extracellular; Streptomyces cacaoi [Chang 1990]

Post-translational modification:
- glycoprotein (contains 1.86% of carbohydrate, with complete absence of hexosamine and sialic acid); Streptomyces naraensis [Hiramatsu 1972]

Variants:
- mutations in the hydrophobic region or in the proline at the boundary of the hydrophobic core-cleavage region delay export of the enzyme and reduce total secretion by a factor of 2-10; Streptomyces cacaoi [Ishii 2004]

Subunits:
- monomer; Streptomyces cacaoi [Ishii 2004]

Molecular weight:
- 37100 Da (Streptomyces naraensis, gel filtration, sedimentation-diffusion method, sedimentation-viscosity method, amino acid composition); Streptomyces naraensis [Hiramatsu 1972]
- 60000 Da (Streptomyces cacaoi, calculation from nucleotide sequence of the cloned gene); Streptomyces cacaoi [Chang 1990]

pH optimum:
- 5-7; Streptomyces cacaoi [Ishii 2004]
- 7-8.5; Streptomyces griseus [Morihara 1968]
- 7.5; Streptomyces naraensis [Hiramatsu 1972]

Temperature optimum:
- 25 °C (assay at); Streptomyces griseus [Blumberg 1983]

Cloning:
- expressed in Streptomyces lividans; Streptomyces cacaoi [Ishii 2004]
- in Streptomyces lividans using a pIJ702 vector; Streptomyces cacaoi [Chang 1990]

Purification:
- by acetone precipitation and Fractogel CM-650 chromatography; Streptomyces cacaoi [Ishii 2004]

References:
[Morihara 1968] Morihara, K.; Tsuzuki, H.; Oka, T. Comparison of the specificities of various neutral proteinases from microorganisms (1968), Arch. Biochem. Biophys., 123, 572-588.
[Chang 1990] Chang, P.C.; Kuo, T.C.; Tsugita, A.; Wu Lee, Y.H.W. Extracellular metalloprotease gene of Streptomyces cacaoi: structure, nucleotide sequence and characterization of the cloned gene product (1990), Gene, 88, 87-95.
[Blumberg 1983] Blumberg, S.; Tauber, Z. Inhibition of metalloendopeptidases by 2-mercaptoacetyl-dipeptides (1983), Eur. J. Biochem., 136, 151-154.
[Hiramatsu 1972] Hiramatsu, A.; Ouchi, T. A neutral proteinase from Streptomyces naraensis. 3. An improved purification and some physiochemical properties (1972), J. Biochem., 71, 767-781.
[Ishii 2004] Ishii, S.; Kumazaki, T. Mycolysin (2004), Handbook of Proteolytic Enzymes(Barrett,A. J. ,Rawlings,N. D. ,Woessner,J. F. ,Eds. )Academic Press, 1, 412-413.